EC 2.3.2.12: peptidyltransferase (BRENDA) (part 2 of 3)
Reaction: Peptidyl-tRNA1 + aminoacyl-tRNA2 = tRNA1 + peptidyl(aminoacyl-tRNA2)

Protein in Mycobacterium tuberculosis: ldtB (O53223) [Boeth 2013, Silva 2014]; studied in [Cordillot 2013, Silva 2015, Sanders 2014, Tam 2019]; MT0501 (P9WKV2) [Brammer Basta 2015]
Natural substrates and products in Mycobacterium tuberculosis: peptidyl-tRNA1 + aminoacyl-tRNA2 -> tRNA1 + peptidyl(aminoacyl-tRNA2) [Boeth 2013, Cordillot 2013, Brammer Basta 2015, Silva 2014, Sanders 2014, Tam 2019]
Substrates and products in Mycobacterium tuberculosis: GlcNAc-MurNGlyc-L-Ala1-D-iGln2-meso-DapNH23-D-Ala4 + D-methionine -> GlcNAc-MurNGlyc-L-Ala1-D-iGln2-meso-DapNH23-D-Met4 + D-alanine [Cordillot 2013]; no activity with GlcNAc-MurNGlyc-L-Ala1-DiGln2-meso-DapNH23-D-Ala4-D-Ala5 [Cordillot 2013]; the five isoforms are active in assays of peptidoglycan cross-linking (Mt5), beta-lactam acylation (Mt3), or both (Mt1, Mt2, and Mt4). Mt3 is the only isoform that is inactive in the crosslinking assay [Cordillot 2013]; the enzyme shows hydrolytic activity with nitrocefin (Km of 0.097 mM, kcat of 0.013 s-1, and kcat/Km of 145 1/sec*mM, at pH 10.0) [Brammer Basta 2015]; peptidyl-tRNA1 + aminoacyl-tRNA2 -> tRNA1 + peptidyl(aminoacyl-tRNA2) [Silva 2014]
Inhibitors (-) in Mycobacterium tuberculosis: doripenem [Cordillot 2013, Silva 2015, Brammer Basta 2015]; ertapenem [Cordillot 2013, Silva 2015, Brammer Basta 2015]; Imipenem [Cordillot 2013, Silva 2015, Brammer Basta 2015, Sanders 2014]; meropenem [Cordillot 2013, Silva 2015, Brammer Basta 2015]; 1-ethyl-4-[(2-phenylthiazol-4-yl)methyl]piperazine (i.e. ZINC19595411) [Tam 2019]; 1-[(2-methylthiazol-4-yl)methyl]-4-[(2-phenylthiazol-4-yl)methyl]piperazine (i.e. ZINC22812775) [Tam 2019]; eperezolid (ZINC03813328) [Tam 2019]; linezolid (ZINC02008866) [Tam 2019]; improved small molecule inhibitors of the Mtb ribosomal PTC are obtained using a combination of NMR transverse relaxation times (T2) and computational chemistry approaches, inhibitor design from scaffolds, docking study, overview. Two phenylthiazole derivatives with low IC50 values are predicted by machine learning models as effective inhibitors. Screening of the ZINC database. Predicted binding of oxazolidinone antibiotics that target the ribosomal PTC [Tam 2019]; posizolid (ZINC03982517) [Tam 2019]; radezolid (ZINC40379938) [Tam 2019]; sutezolid (ZINC03810825) [Tam 2019]; tedizolid (ZINC43100953) [Tam 2019]; ZINC19944344 [Tam 2019]; ZINC35154793 [Tam 2019]; ZINC37712815 [Tam 2019]; ZINC37713642 [Tam 2019]; ZINC37715345 [Tam 2019]; ZINC54418966 [Tam 2019]; ZINC71794395 [Tam 2019]; ZINC90290472 [Tam 2019]
Function in Mycobacterium tuberculosis: malfunction (loss of L,D-transpeptidase gene MT2594 does not alter susceptibility to isoniazid and D-cycloserine, but is associated with increased susceptibility to amoxicillin in the presence of clavulanic acid) [Gupta 2010]; physiological function (the LdtMt2 protein is required for virulence and resistance to amoxicillin) [Gupta 2010]; malfunction (Mycobacterium tuberculosis lacking a functional copy of LdtMt5 displays aberrant growth and is more susceptible to killing by crystal violet, osmotic shock, and select carbapenem antibiotics) [Brammer Basta 2015]; physiological function (the enzyme LdtMt5 is necessary for properly maintaining cell wall integrity) [Brammer Basta 2015]; physiological function the enzyme catalyzes the formation of 3 -> 3 peptidoglycan cross-links of the cell wall and facilitates resistance against classical beta-lactams [Silva 2014]; evolution (for the ribosomal PTC used (U2673-C2836), there is 100% identity between Mycobacterium tuberculosis and Mycobacterium smegmatis. The Staphylococcus aureus peptidyl transferase center (PTC) is homologous to Mycobacterium tuberculosis PTC) [Tam 2019]; the enzyme is part of the peptidyl transferase center (PTC) [Tam 2019]
Localisation in Mycobacterium tuberculosis: ribosome [Tam 2019]
Subunits in Mycobacterium tuberculosis: x * 27600, LtdA, calculated from amino acid sequence [Sanders 2014]; x * 29800, LtdD, calculated from amino acid sequence [Sanders 2014]; x * 40200, LtdE, calculated from amino acid sequence [Sanders 2014]; x * 44900, LtdB, calculated from amino acid sequence [Sanders 2014]; x * 49600, LtdC, calculated from amino acid sequence [Sanders 2014]
Molecular weight in Mycobacterium tuberculosis: 27600 Da (x * 27600, LtdA, calculated from amino acid sequence) [Sanders 2014]; 29800 Da (x * 29800, LtdD, calculated from amino acid sequence) [Sanders 2014]; 40200 Da (x * 40200, LtdE, calculated from amino acid sequence) [Sanders 2014]; 44900 Da (x * 44900, LtdB, calculated from amino acid sequence) [Sanders 2014]; 49600 Da (x * 49600, LtdC, calculated from amino acid sequence) [Sanders 2014]
pH optimum in Mycobacterium tuberculosis: 7.5 (assay at) [Tam 2019]
Temperature optimum in Mycobacterium tuberculosis: 37 °C (assay at) [Tam 2019]
Crystal structure in Mycobacterium tuberculosis: sitting drop vapor diffusion method, using 0.2 M ammonium sulfate, 0.1 M bis-Tris-HCl pH 6.5, 25% (w/v) PEG 3350 [Boeth 2013]; hanging drop vapor diffusion method, using 85 mM sodium citrate, pH 5.6, 25.5% (w/v) polyethylene glycol 4000, 170 mM ammonium acetate, and 15% (v/v) glycerol [Brammer Basta 2015]
Cloning in Mycobacterium tuberculosis: expressed in Escherichia coli BL21(DE3) cells [Boeth 2013, Cordillot 2013, Brammer Basta 2015]
Purification in Mycobacterium tuberculosis: Ni-NTA resin column chromatography and Superdex 200 gel filtration [Boeth 2013]; Ni-NTA column chromatography and Superdex 75 gel filtration [Cordillot 2013]; Ni-NTA column chromatography [Brammer Basta 2015]
Names used in Mycobacterium tuberculosis: L,D-transpeptidase [Boeth 2013, Cordillot 2013, Sanders 2014]; LdtMt2 [Boeth 2013, Silva 2015, Silva 2014]; LDT [Cordillot 2013, Sanders 2014]; L,D-transpeptidase 2 [Silva 2015, Silva 2014]; LD-transpeptidase [Brammer Basta 2015]; LdtMt5 [Brammer Basta 2015]; peptidyl transferase center [Tam 2019]; PTC [Tam 2019]

Protein in Mycolicibacterium smegmatis: studied in [Polacek 2005, Long 2009, Long 2010, Sanders 2014]; i.e. Mycobacterium smegmatis [Tam 2019]
Reaction and mechanism in Mycolicibacterium smegmatis: peptidyl-tRNA1 + aminoacyl-tRNA2 = tRNA1 + peptidyl(aminoacyl-tRNA2) (The peptidyl transferase reaction involves aminolysis by the alpha-amino group of the A-site aminoacyl-tRNA of the ester bond that links the nascent peptide to the 3' hydroxyl of the 3' terminal ribose of the P-site tRNA. The termination reaction involves the transfer of the peptidyl moiety of P-site located peptidyl-tRNA to a water molecule, in the course of the reaction the nucleophilic attack of an activated water molecule in the peptidyl transferase center acceptor site onto the carbonyl carbon of the peptidyl-tRNA ester leads to formation of a tetrahedral intermediate, a proton from the water is subsequently transferred to the 2'(3')-hydroxyl of the 3'-terminal adenosine of peptidyl-tRNA, breaking the ester bond between the peptide and tRNA) [Polacek 2005]
Natural substrates and products in Mycolicibacterium smegmatis: peptidyl-tRNA1 + aminoacyl-tRNA2 -> tRNA1 + peptidyl(aminoacyl-tRNA2) [Sanders 2014, Tam 2019]
Substrates and products in Mycolicibacterium smegmatis: AcPhe-tRNA + puromycin -> tRNA + AcPhe-puromycin [Polacek 2005]; peptidyl-tRNA1 + alpha-aminoacyl-tRNA2 -> tRNA1 + peptidyl-amino-tRNA2 [Polacek 2005]
Metals and ions in Mycolicibacterium smegmatis: Mg2+ (required) [Tam 2019]
Inhibitors (-) in Mycolicibacterium smegmatis: carbomycin [Polacek 2005]; chloramphenicol [Polacek 2005, Tam 2019]; clindamycin [Polacek 2005]; sparsomycin [Polacek 2005]; streptogramin A [Polacek 2005]; tiamulin [Polacek 2005]; valnemulin (single mutations at positions 2055, 2447, 2504 and 2572, Escherichia coli numbering, of 23S rRNA each confer a significant and similar degree of valnemulin resistance) [Long 2009]; Imipenem [Sanders 2014]; 1-ethyl-4-[(2-phenylthiazol-4-yl)methyl]piperazine (i.e. ZINC19595411) [Tam 2019]; 1-[(2-methylthiazol-4-yl)methyl]-4-[(2-phenylthiazol-4-yl)methyl]piperazine (i.e. ZINC22812775) [Tam 2019]; eperezolid (ZINC03813328) [Tam 2019]; linezolid (ZINC02008866) [Tam 2019]; improved small molecule inhibitors of the Mtb ribosomal PTC are obtained using a combination of NMR transverse relaxation times (T2) and computational chemistry approaches, inhibitor design from scaffolds, overview. Two phenylthiazole derivatives with low IC50 values are predicted by machine learning models as effective inhibitors. Screening of the ZINC database. Predicted binding of oxazolidinone antibiotics that target the ribosomal PTC [Tam 2019]; posizolid (ZINC03982517) [Tam 2019]; radezolid (ZINC40379938) [Tam 2019]; sutezolid (ZINC03810825) [Tam 2019]; tedizolid (ZINC43100953) [Tam 2019]; ZINC19944344 (low inhibition) [Tam 2019]; ZINC35154793 [Tam 2019]; ZINC37712815 (low inhibition) [Tam 2019]; ZINC37713642 [Tam 2019]; ZINC37715345 [Tam 2019]; ZINC54418966 [Tam 2019]; ZINC71794395 [Tam 2019]; ZINC90290472 (low inhibition) [Tam 2019]
IC50 in Mycolicibacterium smegmatis: 0.0028 mM for 1-ethyl-4-[(2-phenylthiazol-4-yl)methyl]piperazine (pH 7.5, 37°C) [Tam 2019]; 0.0071 mM for chloramphenicol (pH 7.5, 37°C) [Tam 2019]; 0.0091 mM for 1-[(2-methylthiazol-4-yl)methyl]-4-[(2-phenylthiazol-4-yl)methyl]piperazine (pH 7.5, 37°C) [Tam 2019]
Function in Mycolicibacterium smegmatis: the enzyme is part of the peptidyl transferase center (PTC) [Tam 2019]
Localisation in Mycolicibacterium smegmatis: ribosome [Long 2010, Tam 2019]
Variants in Mycolicibacterium smegmatis: A2451U (the base identity at this highly conserved residue is not absolutely critical for peptide bond synthesis) [Polacek 2005]; introduction of individual 23S rRNA mutations associated with pleuromutilin resistance at positions 2055, 2447, 2504 and 2572, Escherichia coli numbering, into a Mycobacterium smegmatis strain with a single rRNA operon. The single mutations each confer a significant and similar degree of valnemulin resistance and those at 2447 and 2504 also confer cross-resistance to other antibiotics that bind to the peptidyl transfer center. The introduced mutations cause structural perturbations at the peptidyl transfer center and reduce binding of pleuromutilin antibiotics [Long 2009]; single mutations at positions 2032, 2453, and 2499 to human cytosolic base identity do not confer significantly reduced susceptibility to linezolid. The largest decrease in linezolid susceptibility is observed with the G2576U mutation [Long 2010]; mutant DELTAldtC is hypersusceptible to imipenem [Sanders 2014]
Subunits in Mycolicibacterium smegmatis: x * 28500, LtdA, calculated from amino acid sequence [Sanders 2014]; x * 38100, LtdE, calculated from amino acid sequence [Sanders 2014]; x * 44000, LtdB, calculated from amino acid sequence [Sanders 2014]; x * 46200, LtdF, calculated from amino acid sequence [Sanders 2014]; x * 49700, LtdC, calculated from amino acid sequence [Sanders 2014]; x * 49700, LtdG, calculated from amino acid sequence [Sanders 2014]
Molecular weight in Mycolicibacterium smegmatis: 28500 Da (x * 28500, LtdA, calculated from amino acid sequence) [Sanders 2014]; 38100 Da (x * 38100, LtdE, calculated from amino acid sequence) [Sanders 2014]; 44000 Da (x * 44000, LtdB, calculated from amino acid sequence) [Sanders 2014]; 46200 Da (x * 46200, LtdF, calculated from amino acid sequence) [Sanders 2014]; 49700 Da (x * 49700, LtdC, calculated from amino acid sequence) [Sanders 2014]; 49700 Da (x * 49700, LtdG, calculated from amino acid sequence) [Sanders 2014]
pH optimum in Mycolicibacterium smegmatis: 7.5 (assay at) [Tam 2019]
Temperature optimum in Mycolicibacterium smegmatis: 37 °C (assay at) [Tam 2019]
Application in Mycolicibacterium smegmatis: medicine (antibiotic target) [Polacek 2005]
Names used in Mycolicibacterium smegmatis: PT [Polacek 2005]; ribosomal peptidyl transferase [Polacek 2005]; PTC [Long 2010, Tam 2019]; L,D-transpeptidase [Sanders 2014]; LDT [Sanders 2014]; MSMEI_5283 (locus name) [Tam 2019]; peptidyl transferase center [Tam 2019]

Protein in Thermus thermophilus: studied in [Rodriguez-Correa 2008, Miller 2008, Simonovic 2008, Farias 2014, Torres de Farias 2017, Osterman 2017]; pth (Q5SHZ2) [Kargas 2019]
Natural substrates and products in Thermus thermophilus: peptidyl-tRNA1 + aminoacyl-tRNA2 -> tRNA1 + peptidyl(aminoacyl-tRNA2) [Kargas 2019, Torres de Farias 2017, Osterman 2017]
Substrates and products in Thermus thermophilus: deletion of ribosomal protein L27 is predicted to give only a minor reaction rate reduction. The N-terminus of L27 interacts with the A76 phosphate group of the A-site tRNA, explaining the observed impairment of A-site substrate binding for ribosomes lacking L27. The calculated energetics show that substrate puromycin can cause a downward pKa shift of L27 and that the reaction proceeds faster with the L27 N-terminus deprotonated, in contrast to the situation with aminoacyl-tRNA substrates. These results could explain the observed differences in pH dependence between the puromycin and C-puromycin reactions, where the former reaction has been seen to depend on an additional ionizing group besides the attacking amine, and this ionizing group is predicted to be the N-terminal amine of L27 [Miller 2008]; fMet-Phe-tRNAPhe + puromycin -> tRNAPhe + fMet-Phe-puromycin [Osterman 2017]; fMet-tRNAfMet + Phe-tRNAPhe -> tRNAfMet + fMet(Phe-tRNA2) [Osterman 2017]; fMet-Val-tRNAVal + Phe-tRNAPhe -> tRNAVal + fMet-Val(Phe-tRNA2) [Osterman 2017]; the peptidyl transferase reaction is monitored by fMet-Phe dipeptide, fMet-Phe-puromycin, and fMet-Val-Phe tripeptide formation assays [Osterman 2017]
Metals and ions in Thermus thermophilus: Mg2+ (required) [Osterman 2017]
Inhibitors (-) in Thermus thermophilus: linezolid [Miller 2008]; tiamulin [Miller 2008]; madumycin II (i.e. MADU, an alanine-containing streptogramin A antibiotic, inhibits peptide bond formation by forcing the peptidyl transferase center into an inactive state. It allows binding of the tRNAs to the ribosomal A and P sites, but prevents correct positioning of their CCA-ends into the PTC thus making peptide bond formation impossible. Drug-induced rearrangement of nucleotides U2506 and U2585 of the 23S rRNA resulting in the formation of the U2506-G2583 wobble pair that is attributed to a catalytically inactive state of the PTC. Structures of inhibitor madumycin II in complex with the 70S ribosome and A- and P-tRNAs, overview) [Osterman 2017]; streptogramins A is a class of protein synthesis inhibitors that target the peptidyl transferase center (PTC) on the large subunit of the ribosome. In ribosome complex with mRNA and tRNAs, the binding site of madumycin II is very similar to the binding sites of virginiamycin M, dalfopristin, or flopristin (all proline-containing type A streptogramin antibiotics) [Osterman 2017]
Function in Thermus thermophilus: metabolism (mechanism of peptidyltransferase centre (PTC) completion, overview. Requirement of the universally conserved Gly-Gly-Gln (GGQ) tripeptide in the highly conserved peptidyl transferase center suggesting that the reported conformation is likely shared during termination of protein synthesis in all domains of life) [Kargas 2019]; the enzyme is part of the peptidyl transferase center (PTC), conformation of methylated-GGQ in the peptidyl transferase center of the ribosome during canonical translational termination and co-translation quality control, structure modeling, overview [Kargas 2019]; evolution (reconstruction of the three-dimensional structure of the ancestral peptidyl transferase center (PTC) built by concatamers of ancestral sequences of tRNAs, analysis of its possible interactions with tRNAs molecules, three-dimensional modeling, overview. Docking experiments between the ancestral PTC and tRNAs suggest that in the origin of the translation system, the PTC functioned as an adhesion center for tRNA molecules. Structure PDB ID4V8X is used as a template. The origin of the translation system is a major evolutionary transition because it enabled the establishment of the ribonucleoprotein world. The transfer RNA (tRNA) molecule played a central role during the origin of translation, bridging RNA and (RNA + proteins) worlds. These tRNAs may offer clues towards the elucidation of the origin of the genetic code. The ribosome is also at the core of this process: more specifically, the PTC responsible for peptide bond formation. The PTC is perhaps the oldest ribozyme due to its essential function of protein synthesis and because it is highly conserved in all cellular organisms. Since natural selection works without anticipation, the early PTC could have acted as a ribozyme that randomly produced peptide chains) [Torres de Farias 2017]; the enzyme is part of the peptidyl transferase center (PTC) [Torres de Farias 2017, Osterman 2017]
Localisation in Thermus thermophilus: ribosome [Rodriguez-Correa 2008, Kargas 2019]; ribosome (70S ribosome) [Osterman 2017]
pH optimum in Thermus thermophilus: 7.5 (assay at) [Osterman 2017]
Temperature optimum in Thermus thermophilus: 37 °C (assay at) [Osterman 2017]
Crystal structure in Thermus thermophilus: cross-crystal averaging over two crystal structures of the 70S ribosome in the same functional state. The structure of the peptidyl transferase center is the same in the functionally equivalent 70S ribosome and the 50S subunit [Simonovic 2008]; Thermus thermophilus 70S ribosomes complexed with mRNA and P-site (fMet-tRNAifMet) and A-site (Phe-tRNAPhe) substrates, co-crystallization of inhibitor madumycin II, sitting drop vapor diffusion method, 70S ribosome complexes are formed in buffer containing 5 mM HEPES-KOH, pH 7.6, 50 mM KCl, 10 mM NH4Cl, and 10 mM Mg(CH3COO)2, and then crystallized in buffer containing 100 mM Tris-HCl, pH 7.6, 2.9% w/v PEG 20000, 7-12% v/v MPD, 100-200 mM arginine, 0.5 mM 2-mercaptoethanol, 19°C, X-ray diffraction structure determination and analysis at 2.8 A resolution, molecular replacement, structure modeling [Osterman 2017]
Names used in Thermus thermophilus: ribosomal protein L27 [Miller 2008]; PTC peptidyl transferase center [Farias 2014]; peptidyltransferase centre [Kargas 2019]; PTH [Kargas 2019]; peptidyl transferase [Torres de Farias 2017]; peptidyl transferase center [Torres de Farias 2017, Osterman 2017]; PTC [Torres de Farias 2017, Osterman 2017]

Protein in Staphylococcus aureus: studied in [Tam 2019]
Natural substrates and products in Staphylococcus aureus: peptidyl-tRNA1 + aminoacyl-tRNA2 -> tRNA1 + peptidyl(aminoacyl-tRNA2) [Tam 2019]
Inhibitors (-) in Staphylococcus aureus: 1-ethyl-4-[(2-phenylthiazol-4-yl)methyl]piperazine (i.e. ZINC19595411) [Tam 2019]; 1-[(2-methylthiazol-4-yl)methyl]-4-[(2-phenylthiazol-4-yl)methyl]piperazine (i.e. ZINC22812775) [Tam 2019]; eperezolid (ZINC03813328) [Tam 2019]; linezolid (ZINC02008866) [Tam 2019]; improved small molecule inhibitors of the Mtb ribosomal PTC are obtained using a combination of NMR transverse relaxation times (T2) and computational chemistry approaches, inhibitor design from scaffolds, docking study, overview. Two phenylthiazole derivatives with low IC50 values are predicted by machine learning models as effective inhibitors. Screening of the ZINC database. Molecular docking of Mycobacterium tuberculosis-homologous Staphylococcus aureus peptidyl transferase center (PTC). Predicted binding of oxazolidinone antibiotics that target the ribosomal PTC [Tam 2019]; posizolid (ZINC03982517) [Tam 2019]; radezolid (ZINC40379938) [Tam 2019]; sutezolid (ZINC03810825) [Tam 2019]; tedizolid (ZINC43100953) [Tam 2019]; ZINC19944344 [Tam 2019]; ZINC35154793 [Tam 2019]; ZINC37712815 [Tam 2019]; ZINC37713642 [Tam 2019]; ZINC37715345 [Tam 2019]; ZINC54418966 [Tam 2019]; ZINC71794395 [Tam 2019]; ZINC90290472 [Tam 2019]
Function in Staphylococcus aureus: evolution (the Staphylococcus aureus peptidyl transferase center (PTC) is homologous to Mycobacterium tuberculosis PTC) [Tam 2019]; the enzyme is part of the peptidyl transferase center (PTC) [Tam 2019]
Localisation in Staphylococcus aureus: ribosome [Tam 2019]
pH optimum in Staphylococcus aureus: 7.5 (assay at) [Tam 2019]
Temperature optimum in Staphylococcus aureus: 37 °C (assay at) [Tam 2019]
Names used in Staphylococcus aureus: peptidyl transferase center [Tam 2019]; PTC [Tam 2019]

Protein in Haloarcula marismortui: studied in [Moore 2003, Polacek 2005, Schmeing 2005, Ge 2010, Voorhees 2009, Hsiao 2009, Wang 2012]
Reaction and mechanism in Haloarcula marismortui: peptidyl-tRNA1 + aminoacyl-tRNA2 = tRNA1 + peptidyl(aminoacyl-tRNA2) (The peptidyl transferase reaction involves aminolysis by the alpha-amino group of the A-site aminoacyl-tRNA of the ester bond that links the nascent peptide to the 3'-hydroxyl of the 3'-terminal ribose of the P-site tRNA. The termination reaction involves the transfer of the peptidyl moiety of P-site located peptidyl-tRNA to a water molecule, in the course of the reaction the nucleophilic attack of an activated water molecule in the peptidyl transferase center acceptor site onto the carbonyl carbon of the peptidyl-tRNA ester leads to formation of a tetrahedral intermediate, a proton from the water is subsequently transferred to the 2'(3')-hydroxyl of the 3'-terminal adenosine of peptidyl-tRNA, breaking the ester bond between the peptide and tRNA) [Polacek 2005]
Substrates and products in Haloarcula marismortui: peptidyl-tRNA1 + aminoacyl-tRNA2 -> tRNA1 + peptidyl-aminoacyl-tRNA2 [Moore 2003]; AcPhe-tRNA + puromycin -> tRNA + AcPhe-puromycin [Polacek 2005]; peptidyl-tRNA1 + alpha-aminoacyl-tRNA2 -> tRNA1 + peptidyl-amino-tRNA2 [Polacek 2005]; Met-tRNA + cytidine-cytidine-hydroxypuromycin -> tRNA + Met-cytidine-cytidine-hydroxypuromycin [Schmeing 2005]; Met-tRNA + cytidine-cytidineadenosine-phenylalanine-caproic acid -> ? [Schmeing 2005]; Met-tRNA + cytidine-hydroxypuromycin -> tRNA + Met-cytidine-hydroxypuromycin [Schmeing 2005]
Metals and ions in Haloarcula marismortui: Mg2+ (the ribosomal peptidyl transferase center is supported by a framework of magnesium microclusters. Common features of Mg2+-microclusters include two paired Mg2+ ions that are chelated by a common bridging phosphate group in the form Mg2+(a)-(O1P-PO2P)-Mg2+(b). This bridging phosphate is part of a 10-membered chelation ring in the form Mg2+(a)-(OP-P-O5'-C5'-C4'-C3'-O3'-P-OP)-Mg2+(a). The two phosphate groups of this 10-membered ring are contributed by adjacent residues along the RNA backbone. Both Mg2+ ions are octahedrally coordinated, but are substantially dehydrated by interactions with additional RNA phosphate groups. The Mg2+-microclusters in the large subunit appear to be highly conserved over evolution) [Hsiao 2009]
Inhibitors (-) in Haloarcula marismortui: carbomycin [Polacek 2005]; chloramphenicol [Polacek 2005]; clindamycin [Polacek 2005]; sparsomycin [Polacek 2005, Schmeing 2005]; streptogramin A [Polacek 2005]; tiamulin [Polacek 2005]; sparsomycin (binds to 50S bacterial ribosomal subunit. Calculated binding free energy is about -6 kcal/mol. In the simulation protocol, restraining potentials are activated for the orientational and translational movements of the ligand relative to the binding site when it is decoupled from the binding pocket, and then released once the ligand fully interacts with the rest of the system. The number of water molecules in the binding pocket is allowed to fluctuate dynamically in response to the ligand during the calculations) [Ge 2010]
Localisation in Haloarcula marismortui: ribosome (50S ribsosome) [Wang 2012]
Variants in Haloarcula marismortui: the antibiotic resistance mutation G2482A enhances conformational fluctuation at the antibiotic binding site, weakens the hydrogen-bonding network, and increases flexibility at the 50S peptidyl transferase center [Wang 2012]
Crystal structure in Haloarcula marismortui: structures at 3.5 A and 3.55 A resolution of the 70S ribosome in complex with A- and P-site tRNAs that mimic pre- and postpeptidyl transfer states, respectively. The peptidyl transfer center is very similar between the 50S subunit and the intact ribosome. Structures reveal interactions between ribosomal proteins L16 and L27 and the tRNA substrates [Voorhees 2009]
Application in Haloarcula marismortui: medicine (antibiotic target) [Polacek 2005]
Names used in Haloarcula marismortui: PT [Polacek 2005]; ribosomal peptidyl transferase [Polacek 2005]; peptidyl transferase [Schmeing 2005]; PTC (peptidyl transferase center) [Wang 2012]

Protein in Oryctolagus cuniculus: studied in [Ioannou 1997a, Ioannou 1997b, Ioannou 1998]
Substrates and products in Oryctolagus cuniculus: AcPhe-tRNA + puromycin -> tRNA + AcPhe-puromycin (AcPhe-tRNA-polyU-80S ribosome complex) [Ioannou 1997a, Ioannou 1997b, Ioannou 1998]
Inhibitors (-) in Oryctolagus cuniculus: anisomycin (inhibition of formation of AcPhe-puromycin catalyzed by rabbit reticulocyte ribosomes) [Ioannou 1997a]; blasticidin S (inhibition of formation of Ac-Phe-puromycin catalyzed by rabbit reticulocyte ribosomes) [Ioannou 1997a]; sparsomycin (inhibition of formation of AcPhe-puromycin catalyzed by rabbit reticulocyte ribosomes) [Ioannou 1997a]; anisomycin [Ioannou 1998]; sparsomycin [Ioannou 1998]
Ki in Oryctolagus cuniculus: 0.00013 mM for sparsomycin (from the competitive phase of the inhibition) [Ioannou 1998]; 0.00022 mM for sparsomycin [Ioannou 1998]; 0.00067 mM for anisomycin [Ioannou 1998]
kcat in Oryctolagus cuniculus: 0.0283 s-1 for AcPhe-tRNA (reaction in solution) [Ioannou 1997a]; 0.0483 s-1 for AcPhe-tRNA (disk reaction) [Ioannou 1997a]; 0.333 s-1 for AcPhe-tRNA [Ioannou 1997b]
Localisation in Oryctolagus cuniculus: ribosome (80S ribosomes) [Ioannou 1997a, Ioannou 1997b, Ioannou 1998]
Source tissue in Oryctolagus cuniculus: blood (salt-washed ribosomes) [Ioannou 1997a]; reticulocyte (unwashed ribosomes) [Ioannou 1997a, Ioannou 1998]; reticulocyte [Ioannou 1997b]
Temperature optimum in Oryctolagus cuniculus: 25 °C (enzyme assay, reaction in solution) [Ioannou 1997a]; 37 °C (enzyme assay, disk reaction) [Ioannou 1997a]; 25 °C (enzyme assay, disk reaction) [Ioannou 1997b, Ioannou 1998]

References:
[Ioannou 1997a] Ioannou, M.; Coutsogeorgopoulos, C.; Drainas, D. Determination of eukaryotic peptidyltransferase activity by pseudo-first-order kinetic analysis (1997), Anal. Biochem., 247, 115-122.
[Ioannou 1997b] Ioannou, M.; Coutsogeorgopoulos, C. Kinetic studies on the activation of eukaryotic peptidyltransferase by potassium (1997), Arch. Biochem. Biophys., 345, 325-331.
[Ioannou 1998] Ioannou, M.; Coutsogeorgopoulos, C.; Synetos, D. Kinetics of inhibition of rabbit reticulocyte peptidyltransferase by anisomycin and sparsomycin (1998), Mol. Pharmacol., 53, 1089-1096.
[Moore 2003] Moore, P.B.; Steitz, T.A. After the ribosome structures: How does peptidyl transferase work? (2003), RNA, 9, 155-159.
[Polacek 2005] Polacek, N.; Mankin, A.S. The ribosomal peptidyl transferase center: structure, function, evolution, inhibition (2005), Crit. Rev. Biochem. Mol. Biol., 40, 285-311.
[Schmeing 2005] Schmeing, T.M.; Huang, K.S.; Strobel, S.A.; Steitz, T.A. An induced-fit mechanism to promote peptide bond formation and exclude hydrolysis of peptidyl-tRNA (2005), Nature, 438, 520-524.
[Rodriguez-Correa 2008] Rodriguez-Correa, D.; Dahlberg, A.E. Kinetic and thermodynamic studies of peptidyltransferase in ribosomes from the extreme thermophile Thermus thermophilus (2008), RNA, 14, 2314-2318.
[Miller 2008] Miller, K.; Dunsmore, C.J.; Fishwick, C.W.; Chopra, I. Linezolid and tiamulin cross-resistance in Staphylococcus aureus mediated by point mutations in the peptidyl transferase center (2008), Antimicrob. Agents Chemother., 52, 1737-1742.
[Ge 2010] Ge, X.; Roux, B. Calculation of the standard binding free energy of sparsomycin to the ribosomal peptidyl-transferase P-site using molecular dynamics simulations with restraining potentials (2010), J. Mol. Recognit., 23, 128-141.
[Long 2009] Long, K.S.; Poehlsgaard, J.; Hansen, L.H.; Hobbie, S.N.; Boettger, E.C.; Vester, B. Single 23S rRNA mutations at the ribosomal peptidyl transferase centre confer resistance to valnemulin and other antibiotics in Mycobacterium smegmatis by perturbation of the drug binding pocket (2009), Mol. Microbiol., 71, 1218-1227.
[Voorhees 2009] Voorhees, R.M.; Weixlbaumer, A.; Loakes, D.; Kelley, A.C.; Ramakrishnan, V. Insights into substrate stabilization from snapshots of the peptidyl transferase center of the intact 70S ribosome (2009), Nat. Struct. Mol. Biol., 16, 528-533.
[Hsiao 2009] Hsiao, C.; Williams, L.D. A recurrent magnesium-binding motif provides a framework for the ribosomal peptidyl transferase center (2009), Nucleic Acids Res., 37, 3134-3142.
[Simonovic 2008] Simonovic, M.; Steitz, T.A. Cross-crystal averaging reveals that the structure of the peptidyl-transferase center is the same in the 70S ribosome and the 50S subunit (2008), Proc. Natl. Acad. Sci. USA, 105, 500-505.
[Long 2010] Long, K.S.; Munck, C.; Andersen, T.M.; Schaub, M.A.; Hobbie, S.N.; Boettger, E.C.; Vester, B. Mutations in 23S rRNA at the peptidyl transferase center and their relationship to linezolid binding and cross-resistance (2010), Antimicrob. Agents Chemother., 54, 4705-4713.
[Wang 2012] Wang, Y.; Shen, J.; Schroeder, S. Nucleotide dynamics at the A-site cleft in the peptidyltransferase center of H. marismortui 50S ribosomal subunits (2012), J. Phys. Chem. Lett., 3, 1007-1010.
[Gupta 2010] Gupta, R.; Lavollay, M.; Mainardi, J.L.; Arthur, M.; Bishai, W.R.; Lamichhane, G. The Mycobacterium tuberculosis protein LdtMt2 is a nonclassical transpeptidase required for virulence and resistance to amoxicillin (2010), Nat. Med., 16, 466-469.
[Boeth 2013] Boeth, D.; Steiner, E.M.; Stadler, D.; Lindqvist, Y.; Schnell, R.; Schneider, G. Structure of LdtMt2, an L,D-transpeptidase from Mycobacterium tuberculosis (2013), Acta Crystallogr. Sect. D, 69, 432-441.
[Cordillot 2013] Cordillot, M.; Dubee, V.; Triboulet, S.; Dubost, L.; Marie, A.; Hugonnet, J.E.; Arthur, M.; Mainardi, J.L. In vitro cross-linking of Mycobacterium tuberculosis peptidoglycan by L,D-transpeptidases and inactivation of these enzymes by carbapenems (2013), Antimicrob. Agents Chemother., 57, 5940-5945.
[Silva 2015] Silva, J.R.; Govender, T.; Maguire, G.E.; Kruger, H.G.; Lameira, J.; Roitberg, A.E.; Alves, C.N. Simulating the inhibition reaction of Mycobacterium tuberculosis L,D-transpeptidase 2 by carbapenems (2015), Chem. Commun. (Camb.), 51, 12560-12562.
[Farias 2014] Farias, S.T.; Rego, T.G.; Jose, M.V. Origin and evolution of the Peptidyl Transferase Center from proto-tRNAs (2014), FEBS open bio, 4, 175-178.
[Brammer Basta 2015] Brammer Basta, L.A.; Ghosh, A.; Pan, Y.; Jakoncic, J.; Lloyd, E.P.; Townsend, C.A.; Lamichhane, G.; Bianchet, M.A. Loss of a functionally and structurally distinct LD-transpeptidase, LdtMt5, compromises cell wall integrity in Mycobacterium tuberculosis (2015), J. Biol. Chem., 290, 25670-25685.
[Silva 2014] Silva, J.R.; Roitberg, A.E.; Alves, C.N. Catalytic mechanism of L,D-transpeptidase 2 from Mycobacterium tuberculosis described by a computational approach: insights for the design of new antibiotics drugs (2014), J. Chem. Inf. Model., 54, 2402-2410.
[Sanders 2014] Sanders, A.N.; Wright, L.F.; Pavelka, M.S. Genetic characterization of mycobacterial L,D-transpeptidases (2014), Microbiology, 160, 1795-1806.
[Tam 2019] Tam, B.; Sherf, D.; Cohen, S.; Eisdorfer, S.A.; Perez, M.; Soffer, A.; Vilenchik, D.; Akabayov, S.R.; Wagner, G.; Akabayov, B. Discovery of small-molecule inhibitors targeting the ribosomal peptidyl transferase center (PTC) of M. tuberculosis (2019), Chem. Sci., 10, 8764-8767 .
[Kargas 2019] Kargas, V.; Castro-Hartmann, P.; Escudero-Urquijo, N.; Dent, K.; Hilcenko, C.; Sailer, C.; Zisser, G.; Marques-Carvalho, M.J.; Pellegrino, S.; Wawiorka, L.; Freund, S.M.; Wagstaff, J.L.; Andreeva, A.; Faille, A.; Chen, E.; Stengel, F.; Bergler, H.; Warren, A.J. Mechanism of completion of peptidyltransferase centre assembly in eukaryotes (2019), eLife, 8, e44904 .
[Torres de Farias 2017] Torres de Farias, S.; Gaudencio Rego, T.; Jose, M.V. Peptidyl transferase center and the emergence of the translation system (2017), Life, 7, 21 .
[Osterman 2017] Osterman, I.A.; Khabibullina, N.F.; Komarova, E.S.; Kasatsky, P.; Kartsev, V.G.; Bogdanov, A.A.; Dontsova, O.A.; Konevega, A.L.; Sergiev, P.V.; Polikanov, Y.S. Madumycin II inhibits peptide bond formation by forcing the peptidyl transferase center into an inactive state (2017), Nucleic Acids Res., 45, 7507-7514 .